Causal activity model. Organism: Mus musculus.

1. activity of Ckap2 [direct assay: PMID 35029146]
   is causally upstream of or within negative regulation of microtubule depolymerization [direct assay: PMID 35029146]
2. activity of Ckap2 [direct assay: PMID 35029146]
   is causally upstream of or within microtubule polymerization [direct assay: PMID 35029146]

Gene products: Ckap2

Model: Ckap2 mouse PMID:35029146